Candidate Homo sapiens genes, from OCR of the figure and alias matching: ALDH1A1, CAPG, WDTC1, ALDH5A1, ALDH2, ALDH7A1, ALDH9A1, ST8SIA4, ALDH3A2, FAH, ALDH3A1, ALDH1A2, ALDH3B1, ALDH1A3

Caption: Schematic overview of the metabolism and material transport in Achromobacter sp. HZ01. Primary information: (i) the n-alkane degradation in strain HZ01 is performed via the terminal oxidation pathway, and the catechol pathway may play a major role in the degradation of aromatic compounds; (ii) the inefficient carbohydrate transport and the lack of some key enzymes account for the bacterial inability to utilize several common carbohydrates for growth; (iii) strain HZ01 harbors the genes related to biosynthesis of secondary metabolites; (iv) the membrane transporters are essential for nutrient uptake and substance export; (v) strain HZ01 contains important two-component systems for the responses to environmental changes; (vi) the chemotaxis and flagellar assembly are beneficial for pursuing nutrients and avoiding environmental damages; (vii) besides through the enzymatic inactivation of antibiotics, strain HZ01 contains efflux pumps for elimination of antibiotics. Not all the metabolic pathways and transporters are shown in the figure. Import or export of solutes is indicated by the direction of the arrow through the transporter. The arrow with a red X shape indicates that the metabolic step is absent. The arrow with a question mark indicates that it is unsure whether the corresponding step can be completed. Abbreviations: Fd, ferredoxin; Fdr, ferredoxin reductase; P450, cytochrome P450; AD, alcohol dehydrogenase; ALDH, aldehyde dehydrogenase; FAH, fatty acid hydroxylase; +p, phosphorylation; e, expression; Trk, potassium transporter Trk; Kdp, Kdp system for potassium transport; EPS, extracellular polysaccharide; Phn, phosphonate transport system; Pst, phosphate transport system; Ugp, sn-glycerol-3-phosphate transport system; Urt, urea transport system; Nrt, nitrate/nitrite transport system; Cys, sulfate transport system; MCP, methyl-accepting chemotaxis protein; Gln, glutamine transport system; ProU, glycine betaine/proline transport system; Glt, glutamate/aspartate transport system; C, cystine transport system; Gsi, glutathione transport system.
Paper: Genome Sequencing Reveals the Potential of Achromobacter sp. HZ01 for Bioremediation. Yue-Hui Hong, et al. Front Microbiol. 2017;8:1507. PMC5552670, F6
Pathway figure: Schematic overview of the metabolism and material transport in Achromobacter sp
